tubulin-glutamate ligase
Rhea reaction RHEA:69192

Enzyme classification: EC 6.3.2.61, tubulin-glutamate ligase
Equation: L-glutamyl-[tubulin] + L-glutamate + ATP = gamma-L-glutamyl-L-glutamyl-[tubulin] + ADP + phosphate + H(+)
Left side:
- L-glutamyl-[tubulin]: GENERIC:17627; reactive part L-glutamate residue (CHEBI:29973)
- L-glutamate [L-glutamate(1−)]: CHEBI:29985; formula C5H8NO4, charge -1; SMILES [NH3+][C@@H](CCC(=O)[O-])C(=O)[O-]
- ATP [ATP(4−)]: CHEBI:30616; formula C10H12N5O13P3, charge -4; SMILES Nc1ncnc2c1ncn2[C@@H]1O[C@H](COP(=O)([O-])OP(=O)([O-])OP(=O)([O-])[O-])[C@@H](O)[C@H]1O
Right side:
- gamma-L-glutamyl-L-glutamyl-[tubulin]: GENERIC:17630; reactive part gamma-L-glutamyl-L-glutamate residue (CHEBI:143622)
- ADP [ADP(3−)]: CHEBI:456216; formula C10H12N5O10P2, charge -3; SMILES Nc1ncnc2c1ncn2[C@@H]1O[C@H](COP(=O)([O-])OP(=O)([O-])[O-])[C@@H](O)[C@H]1O
- phosphate [hydrogenphosphate]: CHEBI:43474; formula HO4P, charge -2; SMILES O=P([O-])([O-])O
- H(+) [hydron]: CHEBI:15378; formula H, charge 1; SMILES [H+]
Reaction SMILES (left to right): *N[C@@H](CCC(=O)[O-])C(*)=O.[NH3+][C@@H](CCC(=O)[O-])C(=O)[O-].NC1=NC=NC2=C1N=CN2[C@@H]1O[C@H](COP(=O)([O-])OP(=O)([O-])OP(=O)([O-])[O-])[C@@H](O)[C@H]1O>>*N[C@@H](CCC(=O)N[C@@H](CCC(=O)[O-])C(=O)[O-])C(*)=O.NC1=NC=NC2=C1N=CN2[C@@H]1O[C@H](COP(=O)([O-])OP(=O)([O-])[O-])[C@@H](O)[C@H]1O.O=P([O-])([O-])O.[H+]
Status: approved, chemically balanced.
Gene Ontology function: GO:0106437 protein-glutamic acid ligase activity, initiating
Cross-references: MetaCyc RXN-20880
Specific form of: L-glutamyl-[protein] + L-glutamate + ATP = gamma-L-glutamyl-L-glutamyl-[protein] + ADP + phosphate + H(+) (RHEA:60144)
General form of 1 reaction(s):
- L-glutamyl-[beta-tubulin] + L-glutamate + ATP = gamma-L-glutamyl-L-glutamyl-[beta-tubulin] + ADP + phosphate + H(+) (RHEA:69196)

Literature: PMID:25957412, PMID:15890843, PMID:10564646, PMID:18586949, PMID:10508923, PMID:17499049, PMID:1720781, PMID:9622491
